Relations of Homo sapiens GARNL3 in Comparative Toxicogenomics Database, through Pathway Commons
Gene-to-gene relations here were derived automatically, often by joining two papers through a shared chemical. They need not mean that one gene acts on the other.

GARNL3 has its expression controlled by PPARA [PMID 19710929].
GARNL3 is affected by 17beta-estradiol [PMID 31614463]; Arsenic Trioxide [PMID 20458559]; N(alpha)-methyl-L-tryptophan [PMID 31054353]; acrolein [PMID 32699268]; aflatoxin B1 [PMID 27153756, 30157460]; all-trans-retinoic acid [PMID 33167477]; alpha-pinene [PMID 32699268]; aristolochic acid A [PMID 33212167]; atrazine [PMID 22378314]; bisphenol A [PMID 31601247]; caffeine [PMID 35688186]; cisplatin [PMID 27392435]; ethylparaben [PMID 37690743]; fulvestrant [PMID 31601247]; hydrogen peroxide [PMID 20044591]; lead(0) [PMID 19921347]; nickel atom [PMID 24768652, 25583101]; ozone [PMID 32699268]; pentanal [PMID 26079696]; pirinixic acid [PMID 19710929]; propanal [PMID 26079696]; silicon dioxide [PMID 25895662]; sunitinib [PMID 31533062]; titanium dioxide [PMID 34973136]; trichostatin A [PMID 24935251].
GARNL3 is affected by urethane [PMID 28818685]; valproic acid [PMID 24935251]; volatile organic compound [PMID 32699268]; vorinostat [PMID 27188386].